Reaction: 1D-myo-inositol 1,4,5-trisphosphate + Diacylglycerol (homo sapiens, C18:2, C16:0) = Phosphatidylinositol 4,5-bisphosphate (homo sapiens, C18:2, C16:0) + H2O
Not balanced or not checked.
Compounds:
- 1D-myo-inositol 1,4,5-trisphosphate (MNXM1103971; chebi:203600), C6H9O15P3, charge -6, SMILES O=P([O-])([O-])O[C@@H]1[C@H](O)[C@H](O)[C@@H](OP(=O)([O-])[O-])[C@H](OP(=O)([O-])[O-])[C@H]1O
- Diacylglycerol (homo sapiens, C18:2, C16:0) (MNXM146268; biggM:dag_hs_18_2_16_0)
- Phosphatidylinositol 4,5-bisphosphate (homo sapiens, C18:2, C16:0) (MNXM147599; biggM:pail45p_hs_18_2_16_0)
- H2O (WATER; mnx:WATER), H2O, charge 0, SMILES [H]O[H]

The same reaction in each source database:
- BiGG: H+ + 1D myo Inositol 1 4 5 trisphosphate C6H9O15P3 + Diacylglycerol (homo sapiens, C18:2, C16:0) = H2O H2O + Phosphatidylinositol 4,5-bisphosphate (homo sapiens, C18:2, C16:0)

Names: Phosphatidylinositol 4,5-bisphosphate phospholipase C (C18:2, C16:0)

Source identifiers: BiGG PI45PLC_18_2_16_0
MetaNetX MNXR102740
